urease
EC 3.5.1.5
Class: Hydrolases > Acting on carbon-nitrogen bonds, other than peptide bonds > In linear amides
Systematic name: urea amidohydrolase

Reaction
- urea + 2 H2O = hydrogen carbonate + 2 NH3 (overall reaction)
- (1a) urea + H2O = carbamate + NH3
- (1b) carbamate + H2O = hydrogen carbonate + NH3 (spontaneous)

Reactions in KEGG
- Ammonia + HCO3- <=> Carbamate + H2O (R12185)
- Amide + H2O <=> Carboxylate + Ammonia (R06134)
- Urea + H2O <=> CO2 + 2 Ammonia (R00131)
- Urea + 2 H2O <=> HCO3- + 2 Ammonia (R13420)
- Urea + H2O <=> Carbamate + Ammonia (R13421)

Substrates
- urea; H2O; carbamate

Products
- hydrogen carbonate; NH3; carbamate

Pathways
- Arginine biosynthesis (map00220)
- Purine metabolism (map00230)
- Atrazine degradation (map00791)
- Metabolic pathways (map01100)
- Microbial metabolism in diverse environments (map01120)

Comment
- A nickel protein. Urease catalyses the hydrolysis of urea to yield ammonia and carbamate, which spontaneously hydrolyses to form carbonic acid and a second molecule of ammonia. In aqueous solutions the products convert to ammonium and hydrogen carbonate. The enzyme is widespread and is found in many bacteria, some archaea, and many eukaryotes, including plants, some invertebrates, and numerous eukaryotic microorganisms. Urease is one of the earlier enzymes to be studied, first obtained In 1874 [1,2], and named urease in 1890 [3]. The crystallization of urease in 1926 was a significant landmark in biochemistry, showing for the first time ever that enzymes are proteins and can be crystallized [4]. In 1975 it was found that the enzyme contains nickel ions in its active site [5,6].

Orthologs
- urease subunit beta (ureB, K01429)
- urease subunit gamma (ureA, K01430)
- urease subunit gamma/beta (ureAB, K14048)
- urease subunit alpha (ureC, K01428)
- urease (URE, K01427): Arabidopsis URE

History
- EC 3.5.1.5 created 1961, modified 2024

References
- Musculus F. Sur un Papier Reactif de l’Uree. Comptes Rendus 78:132-134 (1874)
- Musculus F. Sur le Ferment de l’Uree. Comptes Rendus 82:333-336 (1876)
- Miquel P. Sur un Ferment Soluble de l’Uree. Comptes Rendus 111:397-399 (1890)
- Sumner JB. The isolation and crystallization of the enzyme urease. Journal of Biological Chemistry 69(2):435-441 (1926)
- Dixon NE et al. Letter: Jack bean urease (EC 3.5.1.5). A metalloenzyme. A simple biological role for nickel? J Am Chem Soc 97:4131-3 (1975) PMID:1159216
- Dixon NE et al. Metal ions in enzymes using ammonia or amides. Science 191:1144-50 (1976) PMID:769157
- Sumner JB. Urease. In: Sumner JB, Myrback K (eds). The Enzymes. Vol. 1. New York: Academic Press; 1951. p. 873-892.
- Varner JE. Urease. In: Boyer PD, Lardy H, Myrback K (eds). The Enzymes. 2nd ed. Vol. 4. New York: Academic Press; 1960. p. 247-256.
